Prebiotics: Mechanisms and Preventive Effects in Allergy
Prebiotics: Mechanisms and Preventive Effects in Allergy. Carole Brosseau, et al. Nutrients. 2019 Aug;11(8):1841. PMC6722770, F3a

Indirect effects of prebiotics. (A) The general mechanisms of SCFAs. The SCFAs are metabolites derived from the fermentation of prebiotics by the microbiota. They are consumed by the microbiota or released into the biological systems (blood, gut, lung, placenta). They can interact with the cells by three mechanisms. In the first mechanism, the GPRs which are receptors coupled to signaling pathways (AMP-activated protein kinase (AMP-K), mammalian target of rapamycin (mTOR), signal transducer and activator of transcription 3 (STAT3), mitogen-activated protein kinases (MAPKs), nuclear factor kappa-light-chain-enhancer of activated B cells (NF-κB)) are involved. The second mechanisms correspond to the diffusion channels (solute carrier family 16 member 1 (Slc) 16a1 and 5a8) that allow the SCFAs transport directly to cytoplasm and their potential interactions with pathways. By these two mechanisms, the signaling cascade is activated and can influence the transcription of genes by acetylation and deacetylation respectively via the histone acetyltransferases (HAT) and the histone deacetylases (HDAC) enzymes (epigenetic mechanisms). In the last mechanisms, there is a passive diffusion of SCFAs able to modulate directly enzymes (HDAC, HAT) involved in epigenetic processes. The modulation of genes expression by acetylation and deacetylation will have different consequences such as a modification of metabolism, cell cycle or microbial activity described in B,C. (B) The specific impact of SCFAs on epithelial cells. SCFAs (butyrate, propionate) can interact with the G-protein coupled receptor (GPR)43 receptor and activates the mTOR/STAT3 pathway allowing the modulation of genes to increase the expression of antimicrobial peptides such as regenerating islet-derived protein 3 gamma (RegIIIγ) and β-defensins. SCFAs can directly increase the epithelial barrier function by stimulating O2 metabolism in intestinal epithelial cell lines. This mechanism results in the stabilization of the transcription factor hypoxia-inducible factor (HIF-1). SCFAs interact also with the GPR 41 (acetate, propionate) and GPR43 receptors to activate the extracellular signal-regulated kinases (ERK) 1/2 and MAPK signaling pathway. In this way, epithelial cells produce inflammatory chemokines and cytokines during the immune response to protect the organism against aggressions or infections. The consumption of SCFA also increases the secretion of the antimicrobial peptide by epithelial cells. (C) The specific impact of SCFAs on IS. SCFAs can be found in the bloodstream. They can interact with different immune cell subtypes. In a first step they can modify the hematopoeisis of dendritic cells (DC) precursors in the bone marrow and induce CD11c+ CD11b+ DCs in lung-draining lymph nodes. The cells CD11c+ CD11b+ DC have a lower capacity to activate the Th2 cell which results in the reduction of allergic asthma. SCFAs are also able to modify in vitro the functionality of FMS-like tyrosine kinase 3 ligand (Flt3L)-elicited splenic DCs: a lower ability to activate T cell and to transport antigen to the lymph node and a lower expression of chemokine (C-C motif) ligand 19 (CCL19) on their surface decreasing their ability to move in different sites. In the lungs SCFAs are able to inhibit the enzyme HDAC9 resulting in an increase of the forkhead box P3 (FoxP3) transcription factor and then an increase of the number and the activity of Treg. In the intestine the increase of retinoic acid-synthesizing (RALDH) enzyme activity during the consumption of SCFA, allows the conversion of vitamin A to the retinoic acid in tolerogenic DC CD103 +. Then, the retinoic acid acts directly on T cells and induces their differentiation into Treg.

Possible Homo sapiens genes, matched automatically to the figure's text: MAPK8, MAPK11, MAPK9, CXCL3, CXCL8, CXCL10, IL12B, IL1B, MAPK14, CXCL2, MAPK3, CCL2, CXCL13, CXCL1, NT5E, HCAR2, FFAR3, FFAR2, IL12A, MTOR, NFKB1, MAPK1, MFAP1, REL, RELA, RELB, SLC16A1, STAT3, PF4, MAPK10, MAPK13, MAPK12, CXCL5, PPBP, CXCL6, CXCL11, CXCL9, CXCL12, CXCL14, NFKB2
